Pathway figure: Hypothetical mechanism whereby FRNK inhibits TGF-Beta-induced  Alpha-SMA expression in the presence and absence of FAK
Paper: Focal Adhesion Kinase (FAK)-related Non-kinase Inhibits Myofibroblast  Differentiation through Differential MAPK Activation in a FAK-dependent  Manner. Qiang Ding, et al. J Biol Chem. 2008 Oct 3;283(40):26839-26849. PMC2556008, FIGURE 10
Possible Homo sapiens genes, matched automatically to the figure's text: TGFBR3, TGFBR2, MAPK1, TGFB1, MAPK14, TGFBR1, MAPK12, MAPK11, PTK2, TGFB2, MAPK13, MAPK3, TGFB3

Caption: Hypothetical mechanism whereby FRNK inhibits TGF-β-induced α-SMA expression in the presence and absence of FAK. TGF-β-induced α-SMA expression and myofibroblast differentiation requires the involvement of multiple signaling initiated through the integrins, extracellular matrix (ECM) environment, and TGF-β receptors (TGF-βR). Recent evidence demonstrates that certain integrins, in cooperation with the cytoskeleton, are capable of activating latent TGF-β through binding to latency-associated protein (, , ). TGF-β induces α-SMA expression through two pathways; the major pathway through ERK MAPK is FAK-dependent, and the minor pathway through p38 MAPK is FAK-independent. FRNK can inhibit TGF-β-induced α-SMA expression through inhibition of FAK activation and inhibition of the FAK/ERK-mediated pathway. FRNK also can inhibit the pathway of TGF-β-induced α-SMA expression mediated by p38, potentially through inhibition of critical signaling proteins upstream of p38 (i.e. Src kinase).
